Text mining of the figure suggests these Homo sapiens genes: TLR2, TLR3, TLR7, TLR4, MYD88, TOLLIP, BAX, IRF3

Caption: Schematic of TLR signaling and gene expression following stroke. (A) TLR4 signaling cascades following stroke. Stroke leads to NF-κB activation without IRF3 activation. (B) LPS (CpG) preconditioning prior to stroke leads to robust activation of IRF3 and type I interferon; meanwhile, the increased Ship1, Tollip, and p105 lead to the suppression of NF-κB activity and pro-inflammation cytokines compared to stroke alone. (C) Pam3CSK4 preconditioning activates the TLR2/PI3K/Akt signaling pathway and subsequently downregulates NF-κB activity and the expression of Bax, as well as increases the expression of Bcl-2, Hsp27, and Hsp70. (D) Poly-IC preconditioning activates IRF3 and induces IFN-β production. (E) GDQ preconditioning activates IRF7 and induces IFN-α production. DAMPs, damage-associated molecular patterns; TLR, toll-like receptor; TRIF, TIR-domain-containing adapter-inducing interferon-β; IRF, interferon regulatory factor; LPS, lipopolysaccharide; Poly-IC, polycytidylic acid; .
Paper: Function and mechanism of toll-like receptors in cerebral ischemic tolerance: from preconditioning to treatment. Peng-Fei Wang, et al. J Neuroinflammation. 2015;12:80. PMC4422156, Figure 1
Pathway figure: Schematic of TLR signaling and gene expression following stroke
